tRNA charging in Thermotoga maritima MSB8
Subsystem of Published model T_Maritima, a genome-scale metabolic model of Thermotoga maritima MSB8. It holds 18 reactions and 21 genes.
The model file names no subsystems; reactions are grouped by the subsystem or pathway that their identifiers have in BiGG, VMH, KEGG or MetaCyc, so a group may be only a fragment of its pathway.

1. Alanyl-tRNA synthetase, EC 6.1.1.7
   L-Alanine + ATP + tRNA(Ala) -> L-Alanyl-tRNA(Ala) + AMP + Diphosphate  (cytoplasm)
   Genes: TM_1396

2. Arginyl-tRNA synthetase reversible, EC 6.1.1.19
   L-Arginine + ATP + tRNA(Arg) <-> AMP + L-Arginyl-tRNA(Arg) + Diphosphate  (cytoplasm)
   Genes: TM_1093

3. Aspartyl-tRNA synthetase, EC 6.1.1.12, 6.1.1.23
   L-Aspartate + ATP + tRNA(Asp) -> AMP + L-Aspartyl-tRNA(Asp) + Diphosphate  (cytoplasm)
   Genes: TM_1441

4. Cysteinyl-tRNA synthetase, EC 6.1.1.15, 6.1.1.16
   ATP + L-Cysteine + tRNA(Cys) -> AMP + L-Cysteinyl-tRNA(Cys) + Diphosphate  (cytoplasm)
   Genes: TM_1410 or TM_0719

5. Glycyl-tRNA synthetase, EC 6.1.1.14
   ATP + Glycine + tRNA(Gly) -> AMP + Glycyl-tRNA(Gly) + Diphosphate  (cytoplasm)
   Genes: TM_0216 and TM_0217

6. Histidyl-tRNA synthetase, EC 6.1.1.21
   ATP + L-Histidine + tRNA(His) -> AMP + L-Histidyl-tRNA(His) + Diphosphate  (cytoplasm)
   Genes: TM_1090

7. Isoleucyl-tRNA synthetase, EC 6.1.1.5
   ATP + L-Isoleucine + tRNA(Ile) -> AMP + L-Isoleucyl-tRNA(Ile) + Diphosphate  (cytoplasm)
   Genes: TM_1361

8. Leucyl-tRNA synthetase, EC 6.1.1.4
   ATP + L-Leucine + tRNA(Leu) -> AMP + L-Leucyl-tRNA(Leu) + Diphosphate  (cytoplasm)
   Genes: TM_0168

9. Lysyl-tRNA synthetase, EC 6.1.1.6
   ATP + L-Lysine + tRNA(Lys) -> AMP + L-Lysine-tRNA (Lys) + Diphosphate  (cytoplasm)
   Genes: TM_1705

10. Methionyl-tRNA synthetase, EC 6.1.1.10
   ATP + L-Methionine + tRNA(Met) -> AMP + L-Methionyl-tRNA (Met) + Diphosphate  (cytoplasm)
   Genes: TM_1085

11. Methionyl-tRNA formyltransferase, EC 2.1.2.9
   10-Formyltetrahydrofolate + L-Methionyl-tRNA (Met) -> N-Formylmethionyl-tRNA + H+ + 5,6,7,8-Tetrahydrofolate  (cytoplasm)
   Genes: TM_0528

12. Phenylalanyl-tRNA synthetase, EC 6.1.1.20
   ATP + L-Phenylalanine + tRNA(Phe) -> AMP + L-Phenylalanyl-tRNA(Phe) + Diphosphate  (cytoplasm)
   Genes: TM_0821 and TM_0822

13. Prolyl-tRNA synthetase, EC 6.1.1.15
   ATP + L-Proline + tRNA(Pro) -> AMP + Diphosphate + L-Prolyl-tRNA(Pro)  (cytoplasm)
   Genes: TM_0514

14. Seryl-tRNA synthetase, EC 6.1.1.11
   ATP + L-Serine + tRNA(Ser) -> AMP + Diphosphate + L-Seryl-tRNA(Ser)  (cytoplasm)
   Genes: TM_1379

15. Threonyl-tRNA synthetase, EC 6.1.1.3
   ATP + L-Threonine + tRNA(Thr) -> AMP + Diphosphate + L-Threonyl-tRNA(Thr)  (cytoplasm)
   Genes: TM_0740

16. Tryptophanyl-tRNA synthetase, EC 6.1.1.2
   ATP + tRNA(Trp) + L-Tryptophan -> AMP + Diphosphate + L-Tryptophanyl-tRNA(Trp)  (cytoplasm)
   Genes: TM_0492

17. tyrosyl-tRNA synthetase, EC 6.1.1.1
   ATP + tRNA(Tyr) + L-Tyrosine -> AMP + Diphosphate + L-Tyrosyl-tRNA(Tyr)  (cytoplasm)
   Genes: TM_0478

18. Valyl-tRNA synthetase, EC 6.1.1.9
   ATP + tRNA(Val) + L-Valine -> AMP + Diphosphate + L-Valyl-tRNA(Val)  (cytoplasm)
   Genes: TM_1817

Genes: TM_1396, TM_1093, TM_1441, TM_1410, TM_0719, TM_0528, TM_0216, TM_0217, TM_1090, TM_1361, TM_0168, TM_1705, TM_1085, TM_0821, TM_0822, TM_0514, TM_1379, TM_0740, TM_0492, TM_0478, TM_1817